NFKB Mutations in Germinal Center B-Cell Lymphomas: Relation to NFKB Function in Normal B Cells
NF-κB Mutations in Germinal Center B-Cell Lymphomas: Relation to NF-κB Function in Normal B Cells. Laura Pasqualucci, et al. Biomedicines. 2022 Oct;10(10):2450. PMC9599362, F3

BCR-dependent constitutive activation of the canonical NF-κB signaling pathway in ABC-DLBCL. Genetic aberrations enforcing constitutive activation of the NF-κB signaling cascade downstream of the BCR, CD40 receptor, and TLR9 are a genetic hallmark of ABC (MCD/C5 and BN2) DLBCL. Direct targets of genetic lesions are shown in shades of blue (inactivation) and red (deregulated expression/activity), with symbols depicting gain-of-function and loss-of-function events. Percentages refer to ABC-DLBCL overall. This constellation of genetic events is also frequently observed in primary central nervous system lymphoma, PCNSL, and Waldenström macroglobulinemia. Note that, in the CBM complex, PKCβ directly phosphorylates CARD11.

Candidate Homo sapiens genes, from OCR of the figure and alias matching: BCR, MTOR, CD79A, CD79B, SYK, CARD11, BCL10, MALT1, CD40, MYD88, TLR9, IRAK4, IRAK1, TRAF6
